# Bis(5'-nucleosyl)-tetraphosphatase [asymmetrical] (gene NUDT2, UniProt P50583, HMDBP00621, locus 9p13); also called Ap4A hydrolase, Ap4Aase, Diadenosine 5',5'''-P1,P4-tetraphosphate asymmetrical hydrolase, Diadenosine tetraphosphatase, Nucleoside diphosphate-linked moiety X motif 2, Nudix motif 2

Organism: Homo sapiens
EC: 3.6.1.17
Location: Cytoplasmic
General function: Involved in hydrolase activity
Specific function: Asymmetrically hydrolyzes Ap4A to yield AMP and ATP. Plays a major role in maintaining homeostasis.
Domains: NUDIX (PF00293)

## Reactions
P(1),P(4)-bis(5'-guanosyl) tetraphosphate + Water = Guanosine triphosphate + Guanosine monophosphate (experimental data)
reaction R00184 (experimental data)
reaction R00969 (experimental data)
reaction R01232 (experimental data)
reaction R02805 (experimental data)

## Associated metabolites
Guanosine triphosphate; Diguanosine tetraphosphate; Adenosine monophosphate; Uridine triphosphate; Uridine 5'-monophosphate; Xanthosine 5-triphosphate; Adenosine triphosphate; Diadenosine tetraphosphate; Guanosine monophosphate; Xanthylic acid; Water; P1,P4-Bis(5'-xanthosyl) tetraphosphate; P1,P4-Bis(5'-uridyl) tetraphosphate

## Pathways
Adenine phosphoribosyltransferase deficiency (APRT) (SMP00535); Adenosine Deaminase Deficiency (SMP00144); Adenylosuccinate Lyase Deficiency (SMP00167); AICA-Ribosiduria (SMP00168); Azathioprine Action Pathway (SMP00427); Gout or Kelley-Seegmiller Syndrome (SMP00365); Lesch-Nyhan Syndrome (LNS) (SMP00364); Mercaptopurine Action Pathway (SMP00428); Mitochondrial DNA depletion syndrome (SMP00536); Molybdenum Cofactor Deficiency (SMP00203); Myoadenylate deaminase deficiency (SMP00537); Purine metabolism (map00230); Purine metabolism (map00230); Purine Nucleoside Phosphorylase Deficiency (SMP00210); Pyrimidine metabolism (map00240); Thioguanine Action Pathway (SMP00430); Xanthine Dehydrogenase Deficiency (Xanthinuria) (SMP00220); Xanthinuria type I (SMP00512); Xanthinuria type II (SMP00513)

## Gene Ontology
Biological process: induction of apoptosis; nucleobase-containing compound metabolic process
Cellular component: mitochondrion
Function: nucleotide diphosphatase activity; bis(5'-nucleosyl)-tetraphosphatase activity; catalytic activity; hydrolase activity; hydrolase activity, acting on acid anhydrides; hydrolase activity, acting on acid anhydrides, in phosphorus-containing anhydrides; pyrophosphatase activity
Molecular function: GTP binding; bis(5'-nucleosyl)-tetraphosphatase (symmetrical) activity; bis(5'-nucleosyl)-tetraphosphatase (asymmetrical) activity

## References
PMID 15489334, PMID 15164053, PMID 7487923, PMID 15596429